Organism: Methylibium petroleiphilum (strain ATCC BAA-1232 / LMG 22953 / PM1)

Member: Bifunctional protein GlmU, gene glmU (Mpe_A0557), UniProt A2SD80, EC 2.7.7.23, 2.3.1.157
  alpha-D-glucosamine 1-phosphate + acetyl-CoA = N-acetyl-alpha-D-glucosamine 1-phosphate + CoA + H(+) [RHEA:13725]
  N-acetyl-alpha-D-glucosamine 1-phosphate + UTP + H(+) = UDP-N-acetyl-alpha-D-glucosamine + diphosphate [RHEA:13509]
  Cofactors: Mg(2+)
  Location: Cytoplasm
  Function: Catalyzes the last two sequential reactions in the de novo biosynthetic pathway for UDP-N-acetylglucosamine (UDP-GlcNAc). The C-terminal domain catalyzes the transfer of acetyl group from acetyl coenzyme A to glucosamine-1-phosphate (GlcN-1-P) to produce N-acetylglucosamine-1-phosphate (GlcNAc-1-P), which is converted into UDP-GlcNAc by the transfer of uridine 5-monophosphate (from uridine 5-triphosphate), a reaction catalyzed by the N-terminal domain.
  Evidence for the pathway: by sequence model

Pathway: LPS lipid A biosynthesis (bacterial outer membrane biogenesis) in Methylibium petroleiphilum (strain ATCC BAA-1232 / LMG 22953 / PM1).
